CggR regulon
Pediococcus pentosaceus ATCC 25745, RegPrecise 3

Biological process: Glycolysis
Effector: Fructose-1,6-bisphosphate
Regulator family: SorC
Regulator locus tag: PEPE_0458
Regulog: CggR - Lactobacillaceae
Regulator type: Transcription factor
Regulation mode: repressor
Size: 5 genes in 1 operons
Method: comparative genomics reconstruction; positions are relative to the first gene's start codon

Regulated operons:
- cggR-gap-pgk-tpiA-enoA1. Site: ATGATAATGAGATGGATTTATTAGAATCTGTTGTTCC at 4 (score 6). Genes: cggR (PEPE_0458): Transcriptional regulator of central glycolytic gene, SorC family; gap (PEPE_0459): NAD-dependent glyceraldehyde-3-phosphate dehydrogenase (EC 1.2.1.12); pgk (PEPE_0460): Phosphoglycerate kinase (EC 2.7.2.3); tpiA (PEPE_0461): Triosephosphate isomerase (EC 5.3.1.1); enoA1 (PEPE_0462): Enolase (EC 4.2.1.11).
